(6E)-8-oxogeraniol + NADP(+) = (6E)-8-oxogeranial + NADPH + H(+)
Rhea reaction RHEA:32615

Left side:
- (6E)-8-oxogeraniol: CHEBI:64236; formula C10H16O2, charge 0; SMILES C/C(C=O)=C\CC/C(C)=C/CO
- NADP(+) [NADP(3−)]: CHEBI:58349; formula C21H25N7O17P3, charge -3; SMILES NC(=O)c1ccc[n+]([C@@H]2O[C@H](COP(=O)([O-])OP(=O)([O-])OC[C@H]3O[C@@H](n4cnc5c(N)ncnc54)[C@H](OP(=O)([O-])[O-])[C@@H]3O)[C@@H](O)[C@H]2O)c1
Right side:
- (6E)-8-oxogeranial: CHEBI:64239; formula C10H14O2, charge 0; SMILES C/C(C=O)=C\CC/C(C)=C/C=O
- NADPH [NADPH(4−)]: CHEBI:57783; formula C21H26N7O17P3, charge -4; SMILES NC(=O)C1=CN([C@@H]2O[C@H](COP(=O)([O-])OP(=O)([O-])OC[C@H]3O[C@@H](n4cnc5c(N)ncnc54)[C@H](OP(=O)([O-])[O-])[C@@H]3O)[C@@H](O)[C@H]2O)C=CC1
- H(+) [hydron]: CHEBI:15378; formula H, charge 1; SMILES [H+]
Reaction SMILES (left to right): C/C(C=O)=C\CC/C(C)=C/CO.NC(=O)C1=CC=C[N+]([C@@H]2O[C@H](COP(=O)([O-])OP(=O)([O-])OC[C@H]3O[C@@H](N4C=NC5=C4N=CN=C5N)[C@H](OP(=O)([O-])[O-])[C@@H]3O)[C@@H](O)[C@H]2O)=C1>>C/C(C=O)=C\CC/C(C)=C/C=O.NC(=O)C1=CN([C@@H]2O[C@H](COP(=O)([O-])OP(=O)([O-])OC[C@H]3O[C@@H](N4C=NC5=C4N=CN=C5N)[C@H](OP(=O)([O-])[O-])[C@@H]3O)[C@@H](O)[C@H]2O)C=CC1.[H+]
Status: approved, chemically balanced.
Gene Ontology function: GO:0102969 10-oxogeraniol oxidoreductase activity
Cross-references: MetaCyc RXN-9370; KEGG R09929
Comment: Published in: "Characterization and cloning of 10-hydroxygeraniol oxidoreductase." Teoh K.H., Gorman E.B., McKnight T.D. (In) Proceedings of Plant Biology '2000: The annual meeting of the American Society of Plant Physiologists, pp.abstract#272:0-0, San Diego (2000). RHEA:32615 part of RHEA:32659.

Literature: PMID:1864846, PMID:7726550
